Pathway figure: | Schematic diagram illustrating the regulation of the IDO-Kyn-AhR pathway and IFNG production in T cells by CAI and the proposed signal modulation mediated by T cell activation
Paper: Carboxyamidotriazole combined with IDO1-Kyn-AhR pathway inhibitors profoundly enhances cancer immunotherapy. Jing Shi, et al. J Immunother Cancer. 2019;7:246. PMC6740021, F7
Text mining of the figure suggests these Homo sapiens genes: IDO1, FBLIM1, GOPC, PDCD1, RPL17, AHR

Caption: | Schematic diagram illustrating the regulation of the IDO-Kyn-AhR pathway and IFN-γ production in T cells by CAI and the proposed signal modulation mediated by T cell activation
